# hsa-miR-509-3-5p

Organism: Homo sapiens
Source: DIANA-TarBase

Experimentally supported targets (91):
- TM2D2 (TM2 domain containing 2)
- ZFAND5 (zinc finger AN1-type containing 5)
- NIF3L1 (NGG1 interacting factor 3 like 1)
- MED28 (mediator complex subunit 28)
- SSBP2 (single stranded DNA binding protein 2)
- THBS2 (thrombospondin 2)
- NOTCH2 (notch receptor 2)
- ARNT2 (aryl hydrocarbon receptor nuclear translocator 2)
- MARS1 (methionyl-tRNA synthetase 1)
- NDUFS1 (NADH:ubiquinone oxidoreductase core subunit S1)
- RBIS (ribosomal biogenesis factor)
- CD276 (CD276 molecule)
- HOXA9 (homeobox A9)
- SF3B3 (splicing factor 3b subunit 3)
- DNAJC10 (DnaJ heat shock protein family (Hsp40) member C10)
- TMBIM6 (transmembrane BAX inhibitor motif containing 6)
- APP (amyloid beta precursor protein)
- H3C3 (H3 clustered histone 3)
- SOD2 (superoxide dismutase 2)
- TRIM25 (tripartite motif containing 25)
- PLBD2 (phospholipase B domain containing 2)
- ASCC3 (activating signal cointegrator 1 complex subunit 3)
- ATXN10 (ataxin 10)
- GAS1 (growth arrest specific 1)
- ACLY (ATP citrate lyase)
- RIC8A (RIC8 guanine nucleotide exchange factor A)
- NUP205 (nucleoporin 205)
- NBR1 (NBR1 autophagy cargo receptor)
- HERC2 (HECT and RLD domain containing E3 ubiquitin protein ligase 2)
- SFT2D2 (SFT2 domain containing 2)
- SLC43A3 (solute carrier family 43 member 3)
- WDR74 (WD repeat domain 74)
- THAP12 (THAP domain containing 12)
- TBP (TATA-box binding protein)
- CANX (calnexin)
- GTF2A1 (general transcription factor IIA subunit 1)
- SUB1 (SUB1 regulator of transcription)
- LRRC41 (leucine rich repeat containing 41)
- PHLDA1 (pleckstrin homology like domain family A member 1)
- LOXL2 (lysyl oxidase like 2)
- HIPK1 (homeodomain interacting protein kinase 1)
- TNRC6B (trinucleotide repeat containing adaptor 6B)
- TAPBP (TAP binding protein)
- VGLL3 (vestigial like family member 3)
- CUL4B (cullin 4B)
- NRDC (nardilysin convertase)
- SEC24D (SEC24 homolog D, COPII component)
- CEMIP (cell migration inducing hyaluronidase 1)
- EP300 (EP300 lysine acetyltransferase)
- ATXN7L3B (ataxin 7 like 3B)
- NMT1 (N-myristoyltransferase 1)
- CLTA (clathrin light chain A)
- WDR82 (WD repeat domain 82)
- AXL (AXL receptor tyrosine kinase)
- FSCN1 (fascin actin-bundling protein 1)
- H3C2 (H3 clustered histone 2)
- HTT (huntingtin)
- OGT (O-linked N-acetylglucosamine (GlcNAc) transferase)
- SH3PXD2A (SH3 and PX domains 2A)
- CHD4 (chromodomain helicase DNA binding protein 4)
- HIPK3 (homeodomain interacting protein kinase 3)
- GTPBP2 (GTP binding protein 2)
- MME (membrane metalloendopeptidase)
- DDX5 (DEAD-box helicase 5)
- THUMPD1 (THUMP domain 1 NAT10 acetyltransferase adaptor)
- KIF1B (kinesin family member 1B)
- SLC31A1 (solute carrier family 31 member 1)
- UBAP2L (ubiquitin associated protein 2 like)
- AFF3 (ALF transcription elongation factor 3)
- XPO7 (exportin 7)
- SF3B5 (splicing factor 3b subunit 5)
- RAPH1 (Ras association (RalGDS/AF-6) and pleckstrin homology domains 1)
- FTO (FTO alpha-ketoglutarate dependent dioxygenase)
- ATF1 (activating transcription factor 1)
- IFRD2 (interferon related developmental regulator 2)
- SON (SON DNA and RNA binding protein)
- SYNE2 (spectrin repeat containing nuclear envelope protein 2)
- CDCP1 (CUB domain containing protein 1)
- USP9X (ubiquitin specific peptidase 9 X-linked)
- IL24 (interleukin 24)
- NUP188 (nucleoporin 188)
- MAP2K2 (mitogen-activated protein kinase kinase 2)
- SLC7A1 (solute carrier family 7 member 1)
- TUBB6 (tubulin beta 6 class V)
- APBB2 (amyloid beta precursor protein binding family B member 2)
- CD59 (CD59 molecule (CD59 blood group))
- POLR1B (RNA polymerase I subunit B)
- CCT4 (chaperonin containing TCP1 subunit 4)
- TMEM123 (transmembrane protein 123)
- SASH1 (SAM and SH3 domain containing 1)
- STAT2 (signal transducer and activator of transcription 2)
